YhgD regulon
Bacillus halodurans C-125, RegPrecise 3

Regulator family: TetR
Regulator locus tag: BH2145
Regulog: YhgD - Bacillales
Regulator type: Transcription factor
Size: 2 genes in 1 operons
Method: comparative genomics reconstruction; positions are relative to the first gene's start codon

Regulated operons:
Operon yhgD-yhgE
  Site: TGACCATTTTGTTCATTTGGTCA at -48 (score 6.4)
  yhgD (BH2145): Transcriptional regulator, TetR family
  yhgE (BH2146): Predicted membrane protein
